Desmopressin
KEGG drug group DG00497

## Class
  Cardiovascular agent
  DG01952  Vasopressin analog

## Members
  D00291  Desmopressin (INN)
  D02235  Desmopressin acetate (USP); Desmopressin acetate hydrate (JAN)  <JP/US>

## Comment
  ATC code: H01BA02
